compound 34 [PMID: 25974391]
Type: synthetic organic

Targets:
1. bromodomain and PHD finger containing 1 [BRPF1] (binding, selective; pKd 6.9; human; PMID 25974391)
2. tripartite motif containing 24 [TRIM24] (inhibitor, binding, selective; pKd 6.7; human; PMID 25974391)